One subsystem of Ankrah2021 - Genome scale metabolic model of Drosophila gut microbe Acetobacter tropicalis (BioModels MODEL2002040004), a genome-scale metabolic model of Acetobacter tropicalis: 14 reactions and 15 genes.

- L-Cysteine + IscS sulfur acceptor protein -> L-Alanine + IscS with bound sulfur in the cytoplasm. ISC Cysteine desulfuration (EC 2.8.1.7), encoded by AtDm6_3664 and AtDm6_2330 and AtDm6_2335.
- 5'-Deoxyadenosine + H2O -> 5'-deoxyribose + Adenine in the cytoplasm. 5'-deoxyadenosine nuclosidase, encoded by AtDm6_3574.
- hydroxymethylglutathione + NAD+ <-> S-Formylglutathione + H+ + NADH in the cytoplasm. Formaldehyde dehydrogenase (EC 1.1.1.284), encoded by AtDm6_2160.
- S-Formylglutathione + H2O -> Formate + Reduced glutathione + H+ in the cytoplasm. S-Formylglutathione hydralase (EC 3.1.2.12), encoded by AtDm6_0497.
- 2 H+ + Molybdate + adenylated molybdopterin -> AMP + Cu2+ + H2O + molybdenum cofactor in the cytoplasm. Molybdenum cofactor synthase, encoded by AtDm6_2890.
- molybdenum cofactor + adenylated molybdopterin -> AMP + bis-molybdenum cofactor + Cu2+ in the cytoplasm. Bis-molybdenum cofactor synthase, encoded by AtDm6_2890.
- ATP + H+ + MoaD Protein with carboxylate -> MoaD Protein with bound AMP + Diphosphate in the cytoplasm. Molybdopterin synthase sulfurylase, encoded by AtDm6_0642.
- L-Cysteine + SufSE sulfur acceptor complex -> L-Alanine + SufSE with bound sulfur in the cytoplasm. SUF Cysteine desulfuration (EC 2.8.1.7), encoded by AtDm6_3456 and AtDm6_2331 and AtDm6_2156.
- ATP + FADH2 + 2 Fe2+ + H2O + SufBCD scaffold complex + 2 SufSE with bound sulfur -> ADP + FAD + 7 H+ + Phosphate + SufBCD with bound [2Fe-2S] cluster + 2 SufSE sulfur acceptor complex in the cytoplasm. SUF [2Fe-2S] Synthesis, encoded by AtDm6_2334 and AtDm6_2333 and AtDm6_2332 and AtDm6_3456 and AtDm6_2331.
- ATP + FADH2 + 2 Fe2+ + H2O + SufBCD with bound [2Fe-2S] cluster + 2 SufSE with bound sulfur -> ADP + FAD + 7 H+ + Phosphate + SufBCD with two bound [2Fe-2S] clusters + 2 SufSE sulfur acceptor complex in the cytoplasm. SUF [2Fe-2S] Synthesis II, encoded by AtDm6_2334 and AtDm6_2333 and AtDm6_2332 and AtDm6_3456 and AtDm6_2331.
- FADH2 + 2 H+ + SufBCD with two bound [2Fe-2S] clusters -> FAD + SufBCD with bound [4Fe-4S] cluster in the cytoplasm. SUF [4Fe-4S] Reduction, encoded by AtDm6_2334 and AtDm6_2333 and AtDm6_2332.
- 4 H+ + SufBCD with bound [4Fe-4S] cluster -> [4Fe-4S] iron-sulfur cluster + SufBCD scaffold complex in the cytoplasm. SUF [4Fe-4S] Transfer, encoded by AtDm6_2574 and AtDm6_2334 and AtDm6_2333 and AtDm6_2332.
- [2Fe-1S] desulfurated iron-sulfur cluster + ATP + H2O + SufBCD scaffold complex + SufSE with bound sulfur -> ADP + 5 H+ + Phosphate + SufBCD with bound [2Fe-2S] cluster + SufSE sulfur acceptor complex in the cytoplasm. SUF [2Fe-2S] regeneration, encoded by AtDm6_2334 and AtDm6_2333 and AtDm6_2332 and AtDm6_3456 and AtDm6_2331.
- 4 H+ + SufBCD with bound [2Fe-2S] cluster -> [2Fe-2S] iron-sulfur cluster + SufBCD scaffold complex in the cytoplasm. SUF [2Fe-2S] Transfer, encoded by AtDm6_2574 and AtDm6_2334 and AtDm6_2333 and AtDm6_2332.

Subsystem: Cofactor and Prosthetic Group Biosynthesis